Cisplatin Resistance and Redox-Metabolic Vulnerability: A Second Alteration
Cisplatin Resistance and Redox-Metabolic Vulnerability: A Second Alteration. Medhi Wangpaichitr, et al. Int J Mol Sci. 2021 Jul;22(14):7379. PMC8304747, F1

Electron leak generates from the electron transport chain of the mitochondria. Superoxide dismutase (SOD) enzymes convert superoxide molecules into a H2O2, which can then be reduced to water by glutathione peroxidases (GPXs), thioredoxins (TRXs), or catalase to water (H2O) molecules. Hydrogen peroxide can activate the signaling pathway and metabolic adaptations.
